hsa-miR-3136-5p
Mus musculus, miRTarBase

Content: experimentally tested microRNA to target interactions; genes are those of the organism named

Weak evidence from HITS-CLIP聽, PMID 24038734 (3):
Cd59a, Fem1a, Zfp106
